Organism: Mus musculus
Source: miRTarBase
Content: experimentally tested microRNA to target interactions; genes are those of the organism named

Repressed targets with strong evidence (1):
- Arpc5 (actin related protein 2/3 complex, subunit 5): EMSA, Luciferase reporter assay, Microarray, qRT-PCR, Western blot; PMID 22447776

Weak evidence from HITS-CLIP, PMID 21258322 (23):
- Ccdc32 (coiled-coil domain containing 32)
- Trp53rkb (transformation related protein 53 regulating kinase B)
- Nif3l1 (Ngg1 interacting factor 3-like 1 (S. pombe))
- Rasgrp3 (RAS, guanyl releasing protein 3)
- Mrps14 (mitochondrial ribosomal protein S14)
- Zscan12 (zinc finger and SCAN domain containing 12)
- Esf1 (ESF1 nucleolar pre-rRNA processing protein homolog)
- Rnf139 (ring finger protein 139)
- Nav1 (neuron navigator 1)
- Asxl2 (ASXL transcriptional regulator 2)
- Ociad2 (OCIA domain containing 2)
- Medag (mesenteric estrogen dependent adipogenesis)
- S1pr5 (sphingosine-1-phosphate receptor 5)
- Ugt2b34 (UDP glucuronosyltransferase 2 family, polypeptide B34)
- Ccdc148 (coiled-coil domain containing 148)
- Htt (huntingtin)
- Zfp949 (zinc finger protein 949)
- Rps6kb1 (ribosomal protein S6 kinase B1)
- Nol11 (nucleolar protein 11)
- Adarb2 (adenosine deaminase, RNA-specific, B2)
- Cdk9 (cyclin dependent kinase 9)
- Slc25a34 (solute carrier family 25, member 34)
- Rassf4 (Ras association (RalGDS/AF-6) domain family member 4)

Weak evidence from HITS-CLIP, PMID 23597149 (3):
Atp2b3, Itgav, Zdhhc3

Weak evidence from HITS-CLIP, PMID 25083871 (2):
- Ehbp1l1 (EH domain binding protein 1-like 1)
- Eno2 (enolase 2, gamma neuronal)

microRNA: mmu-miR-883a-5p
